Organism: Rhizobium leguminosarum bv. trifolii (strain WSM2304)

Member: Ubiquinone/menaquinone biosynthesis C-methyltransferase UbiE, gene ubiE (Rleg2_4367), UniProt B5ZYK8, EC 2.1.1.163, 2.1.1.201
  a 2-demethylmenaquinol + S-adenosyl-L-methionine = a menaquinol + S-adenosyl-L-homocysteine + H(+) [RHEA:42640]
  a 2-methoxy-6-(all-trans-polyprenyl)benzene-1,4-diol + S-adenosyl-L-methionine = a 5-methoxy-2-methyl-3-(all-trans-polyprenyl)benzene-1,4-diol + S-adenosyl-L-homocysteine + H(+) [RHEA:28286]
  Evidence for the pathway: by sequence model
Member: Ubiquinone biosynthesis O-methyltransferase, gene ubiG (Rleg2_3527), UniProt B5ZRR7, EC 2.1.1.222, 2.1.1.64
  a 3-demethylubiquinol + S-adenosyl-L-methionine = a ubiquinol + S-adenosyl-L-homocysteine + H(+) [RHEA:44380]
  a 3-(all-trans-polyprenyl)benzene-1,2-diol + S-adenosyl-L-methionine = a 2-methoxy-6-(all-trans-polyprenyl)phenol + S-adenosyl-L-homocysteine + H(+) [RHEA:31411]
  Function: O-methyltransferase that catalyzes the 2 O-methylation steps in the ubiquinone biosynthetic pathway.
  Evidence for the pathway: by sequence model

Pathway: ubiquinone biosynthesis (cofactor biosynthesis) in Rhizobium leguminosarum bv. trifolii (strain WSM2304).
